Altered metabolic pathways for the most relevant distinguishing metabolites (potential biomarkers) in urine and tissue samples between esophageal cancer patients and healthy controls
Nuclear magnetic resonance-based metabolomics and metabolic pathway networks from patient-matched esophageal carcinoma, adjacent noncancerous tissues and urine. Jia-Hao Liang, et al. World J Gastroenterol. 2019 Jul 7;25(25):3218-3230. PMC6626731, F5

Altered metabolic pathways for the most relevant distinguishing metabolites (potential biomarkers) in urine and tissue samples between esophageal cancer patients and healthy controls. Red text: Increased with respect to control in both esophageal cancer (EC) patient tissue and urine; pink text: Increased with respect to control in EC tissue; orange text: Increased with respect to control in EC patient urine; purple text: Decreased with respect to control in both EC patient tissue and urine; blue text: Decreased with respect to control in EC tissue; green text: Decreased with respect to control in EC patient urine.
